Left side:
- 2 x L-homocysteine [L-homocysteine zwitterion]: CHEBI:58199; formula C4H9NO2S, charge 0; SMILES [NH3+][C@@H](CCS)C(=O)[O-]
Right side:
- L-homolanthionine [L-homolanthionine dizwitterion]: CHEBI:178194; formula C8H16N2O4S, charge 0; SMILES [NH3+][C@@H](CCSCC[C@H]([NH3+])C(=O)[O-])C(=O)[O-]
- hydrogen sulfide [hydrosulfide]: CHEBI:29919; formula HS, charge -1; SMILES [SH-]
- H(+) [hydron]: CHEBI:15378; formula H, charge 1; SMILES [H+]
Reaction SMILES (left to right): [NH3+][C@@H](CCS)C(=O)[O-].[NH3+][C@@H](CCS)C(=O)[O-]>>[NH3+][C@@H](CCSCC[C@H]([NH3+])C(=O)[O-])C(=O)[O-].[H][S-].[H+]
Status: approved, chemically balanced.

Literature: PMID:19261609

These participants make up RHEA:68652: 2 L-homocysteine = L-homolanthionine + hydrogen sulfide + H(+)
Cross-references: Reactome R-HSA-1614567.5; MetaCyc RXN-14632
